cyclo(aspartyl-phenylalanyl)
Sus scrofa, Comparative Toxicogenomics Database, MeSH C084152

Effects on cell and tissue processes:
- [deoxynivalenol affects regulation of cellular metabolic process] which results in decreased abundance of cyclo(aspartyl-phenylalanyl), in Intestinal Mucosa, Cell Line (PMID 35307453)
